chromium tripicolinate
Sus scrofa, Comparative Toxicogenomics Database, MeSH C079689

Chromium tripicolinate results in decreased expression of protein:
- INS (PMID 7628956)
